Organism: Bos taurus
Type: enzyme
General function: Carbohydrate transport and metabolism

Associated metabolites
Zinc

Protein: RING1 protein (gene RING1, UniProt A8E4N5, BMDBP02462)